bud site selection protein 31
KEGG ortholog K12873
Symbol: BUD31, G10

## Pathways
- Spliceosome (map03040)

## Functional classification
- KEGG Orthology (KO) > Brite Hierarchies > Protein families: genetic information processing > Spliceosome
- Spliceosome > Complex B > Other components > Prp19-related factors
- Spliceosome > Complex C > Other components > Prp19-related factors

## Genes in model organisms
- Homo sapiens (human): BUD31
- Mus musculus (house mouse): Bud31
- Drosophila melanogaster (fruit fly): l(1)10Bb
- Caenorhabditis elegans (nematode): bud-31
- Saccharomyces cerevisiae (budding yeast): BUD31
- Arabidopsis thaliana (thale cress): AT4G21110
- Rattus norvegicus (rat): Bud31
- Danio rerio (zebrafish): bud31
- Schizosaccharomyces pombe (fission yeast): cwf14
- Oryza sativa japonica (Japanese rice): 4324760, 4337198, OsJ_18724, 4351510

## References
- Saha D et al. Saccharomyces cerevisiae NineTeen complex (NTC)-associated factor Bud31/Ycr063w assembles on precatalytic spliceosomes and improves first and second step pre-mRNA splicing efficiency. J Biol Chem 287:5390-9 (2012) doi:10.1074/jbc.M111.298547
